Organism: Arabidopsis thaliana

Receptors in cell-cell communication lists:
BRL2 (Serine/threonine-protein kinase BRI1-like 2): listed by PlantPhoneDB; from IntAct; from BIOGRID

Ligand: BGAL3
Protein name: Beta-galactosidase 3